UlaR regulon
Escherichia coli str. K-12 substr. MG1655, RegPrecise 3

Biological process: Ascorbate utilization
Effector: Ascorbate-6-phosphate
Regulator family: DeoR
Regulator locus tag: b4191
Regulog: UlaR - Enterobacteriales
Regulator type: Transcription factor
Regulation mode: repressor
Size: 8 genes in 2 operons
Method: comparative genomics reconstruction; positions are relative to the first gene's start codon

Regulated operons:
- ulaA-ulaB-ulaC-ulaD-ulaE-ulaF. Site: TGATTACTTTTGAAAATTAG at -82 (score 5.3). Genes: ulaA (b4193): Ascorbate-specific PTS system, EIIC component; ulaB (b4194): Ascorbate-specific PTS system, EIIB component (EC 2.7.1.69); ulaC (b4195): Ascorbate-specific PTS system, EIIA component (EC 2.7.1.-); ulaD (b4196): 3-keto-L-gulonate-6-phosphate decarboxylase UlaD (EC 4.1.1.85) (L-ascorbate utilization protein D); ulaE (b4197): L-ribulose-5-phosphate 3-epimerase UlaE (EC 5.1.3.22) (L-ascorbate utilization protein E); ulaF (b4198): L-ribulose-5-phosphate 4-epimerase UlaF (EC 5.1.3.4) (L-ascorbate utilization protein F).
- ulaG-ulaR. Sites: CTAATTTTCAAAAGTAATCA at -292 (score 5.3); GGATTAATCAAAACCAATCA at -60 (score 3.9). Genes: ulaG (b4192): Probable L-ascorbate-6-phosphate lactonase UlaG (EC 3.1.1.-) (L-ascorbate utilization protein G); ulaR (b4191): Ascorbate utilization transcriptional regulator UlaR, DeoR family.
